Text mining of the figure suggests these Homo sapiens genes: ATM, ATR, PCNA, FANCD2
Text mining of the figure suggests these Mus musculus genes: Atm, Atr, Pcna, Fancd2

Caption: A schematic model for the Nedd8-mediated activation of the DNA damage-inducible FANCD2 monoubiquitination. While interruption of the Nedd8 conjugation system suppresses the ATR-mediated signaling pathways, particularly CHK1 phosphorylation and FANCD2 monoubiquitination, ATM-mediated pathways or PCNA ubiquitination remain unaffected. We hypothesize that specific protein neddylation events, most likely the activation of specific CRL E3 ligases, is required for damage-inducible CHK1 phosphorylation and FANCD2 monoubiquitination. We suggest that disruption in the CRL-mediated destruction of FANCM is one mechanism leading to the abrogation of the FA pathway.
Paper: Inhibition of the Nedd8 system sensitizes cells to DNA Inter-strand crosslinking agents. Younghoon Kee, et al. Mol Cancer Res. ;10(3):369-377. PMC3307881, F5
Pathway figure: Inhibition of the Nedd8 system sensitizes cells to DNA Inter-strand crosslinking agents
